Pathway figure: Targeting Signaling Pathway Networks in Several Malignant Tumors: Progresses and Challenges
Paper: Targeting Signaling Pathway Networks in Several Malignant Tumors: Progresses and Challenges. Hongdan He, et al. Front Pharmacol. 2021;12:675675. PMC8203325, F1
Candidate Homo sapiens genes, from OCR of the figure and alias matching: LRP5, CTNNB1, GSK3B, APC, FLNA, RHOA, DAAM1

Caption: Schematic diagram of the Wnt/β-catenin pathway. Wnt signaling is transmitted through at least three different intracellular pathways (A) canonical Wnt/β-catenin signaling pathway (B) Wnt/Ca2+pathway (C) Wnt/PCP pathway.
